Casini2022 - genome scale metabolic model (iMTD22IC) of Methanothermobacter thermautotrophicus Delta H (BioModels MODEL2211290001): Amino Acids (Tryptophan)
Organism: Methanothermobacter thermautotrophicus str. Delta H
10 reactions and 13 genes.

1. TrpE: Anthranilate synthase 2 (ANS2), EC 4.1.3.27
   Chorismate + Ammonia → Anthranilate, 2-aminobenzoic acid + Intracellular proton, H+_c + H2O + Pyruvate  (cytosol)
   Genes: ISG35_07930

2. TrpD: Anthranilate phosphoribosyltransferase (ANPRT), EC 2.4.2.18
   Anthranilate, 2-aminobenzoic acid + 5-Phospho-alpha-D-ribose 1-diphosphate → Diphosphate + N-(5-Phospho-D-ribosyl)anthranilate + Intracellular proton, H+_c  (cytosol)
   Genes: ISG35_07960

3. TrpC: Indole-3-glycerol-phosphate synthase (IGPS), EC 4.1.1.48
   1-(2-Carboxyphenylamino)-1-deoxy-D-ribulose 5-phosphate + Intracellular proton, H+_c → C'-(3-Indolyl)-glycerol 3-phosphate, Indoleglycerol phosphate + CO2 + H2O  (cytosol)
   Genes: ISG35_07940

4. TrpA: Tryptophan synthase (indoleglycerol phosphate) (TRPS3), EC 4.2.1.20
   C'-(3-Indolyl)-glycerol 3-phosphate, Indoleglycerol phosphate ⇌ D-Glyceraldehyde 3-phosphate, Glyceraldehyde 3-phosphate + Indole  (cytosol)
   Genes: ISG35_07955

5. TrpB: Tryptophan synthase (indole) (TRPS2), EC 4.2.1.20
   Indole + L-Serine → H2O + L-Tryptophan  (cytosol)
   Genes: ISG35_07950 or ISG35_07040

6. Aminotransferase (Tryptophan transaminass) (TRPTA), EC 2.6.1.27
   2-Oxoglutarate + L-Tryptophan ⇌ L-Glutamate + Indolepyruvate, Indolepyruvic acid, (Indol-3-yl)pyruvate  (cytosol)
   Genes: ISG35_09085

7. IorAB: Indolepyruvate oxidoreductase (indolepyruvate) (IOR), EC 1.2.7.8
   Coenzyme A, CoA-SH + Indolepyruvate, Indolepyruvic acid, (Indol-3-yl)pyruvate + oxidized ferredoxin ⇌ CO2 + Intracellular proton, H+_c + reduced ferredoxin + S-2-(Indol-3-yl)acetyl-CoA  (cytosol)
   Genes: ISG35_08875 and ISG35_08880

8. TrpF: Phosphoribosylanthranilate isomerase (irreversible) (PRAIi), EC 5.3.1.24
   N-(5-Phospho-D-ribosyl)anthranilate ⇌ 1-(2-Carboxyphenylamino)-1-deoxy-D-ribulose 5-phosphate  (cytosol)
   Genes: ISG35_07945

9. TrpGE: Anthranilate synthase (ANS), EC 4.1.3.27
   Chorismate + L-Glutamine → Anthranilate, 2-aminobenzoic acid + L-Glutamate + Intracellular proton, H+_c + Pyruvate  (cytosol)
   Genes: ISG35_07930 and ISG35_07935

10. Phenylacetate-CoA ligase (indoleacetate) (PACCOAL3)
   ATP + Coenzyme A, CoA-SH + Indole-3-acetate, Indole-3-acetic acid, (Indol-3-yl)acetate → AMP + Diphosphate + S-2-(Indol-3-yl)acetyl-CoA + Intracellular proton, H+_c  (cytosol)
   Genes: ISG35_08890 or ISG35_00720

Genes: ISG35_07930, ISG35_07935, ISG35_07960, ISG35_07945, ISG35_07940, ISG35_07955, ISG35_07950, ISG35_07040, ISG35_08875, ISG35_08880, ISG35_09085, ISG35_08890, ISG35_00720